A KEGG ortholog group

Name of this ortholog: plasmepsin IX/X
KEGG ortholog K28616
Symbol: PMIX, PMX
EC: 3.4.23.-
